Phosphofurin acidic cluster sorting protein 1 (gene PACS1, UniProt Q6VY07, HMDBP10752, locus 11q13.1-q13.2); also called PACS-1

Organism: Homo sapiens
Location: Golgi apparatus; trans-Golgi network
General function: Involved in protein binding
Specific function: Coat protein that is involved in the localization of trans-Golgi network (TGN) membrane proteins that contain acidic cluster sorting motifs. Controls the endosome-to-Golgi trafficking of furin and mannose-6-phosphate receptor by connecting the acidic-cluster-containing cytoplasmic domain of these molecules with the adapter-protein complex-1 (AP-1) of endosomal clathrin- coated membrane pits. Involved in HIV-1 nef-mediated removal of MHC-I from the cell surface to the TGN
Domains: Pacs-1 (PF10254)

Associated metabolites
Mannose 6-phosphate

References
PMID 14702039, PMID 15489334, PMID 18669648, PMID 15302935, PMID 19413330, PMID 17525332, PMID 18083107, PMID 10574461, PMID 11331585, PMID 10707087, PMID 12526811, PMID 16308564, PMID 18296443